One subsystem of iSynCJ816, a genome-scale metabolic model of Synechocystis sp. PCC 6803: 23 reactions and 20 genes.
The model file names no subsystems; reactions are grouped by the subsystem or pathway that their identifiers have in BiGG, VMH, KEGG or MetaCyc, so a group may be only a fragment of its pathway.

1. Hydroxypyruvate reductase (NADPH), EC 1.1.1.79, 1.1.1.81
   H+ + Hydroxypyruvate + NADPH -> (R)-Glycerate + NADP+  (cytosol)
   Genes: SGL_RS08600

2. Tartronate semialdehyde reductase, EC 1.1.1.60
   2-Hydroxy-3-oxopropanoate + H+ + NADH <-> (R)-Glycerate + NAD+  (cytosol)
   Genes: SGL_RS13640

3. Glycine transaminase, EC 2.6.1.4, 2.6.1.44
   L-Glutamate + Glyoxylate -> 2-Oxoglutarate + Glycine  (cytosol)
   Genes: SGL_RS11200

4. Hexokinase (D-fructose:ATP), EC 2.7.1.1, 2.7.1.4
   ATP C10H12N5O13P3 + D-Fructose <-> ADP C10H12N5O10P2 + D-Fructose 6-phosphate + H+  (cytosol)
   Genes: SGL_RS06955

5. Mannose-6-phosphate isomerase, EC 5.3.1.8
   D-Mannose 6-phosphate <-> D-Fructose 6-phosphate  (cytosol)
   Genes: SGL_RS14110

6. Phosphomannomutase, EC 5.4.2.8
   D-Mannose 1-phosphate <-> D-Mannose 6-phosphate  (cytosol)
   Genes: SGL_RS17400 or SGL_RS09775

7. UDPglucose 4-epimerase, EC 5.1.3.2
   UDPglucose <-> UDPgalactose  (cytosol)
   Genes: galE

8. UDPglucose--hexose-1-phosphate uridylyltransferase, EC 2.7.7.12
   Alpha-D-Galactose 1-phosphate + UDPglucose <-> D-Glucose 1-phosphate + UDPgalactose  (cytosol)

9. Phosphoglucomutase, EC 5.4.2.2, 5.4.2.8, 5.4.2.5
   D-Glucose 1-phosphate <-> D-Glucose 6-phosphate  (cytosol)
   Genes: pgm

10. Phosphoglycolate phosphatase, EC 3.1.3.18
   2-Phosphoglycolate + H2O -> Glycolate C2H3O3 + Phosphate  (cytosol)
   Genes: SGL_RS06975 or SGL_RS18055 or SGL_RS04365

11. Deoxyribokinase, EC 2.7.1.15
   ATP C10H12N5O13P3 + Deoxyribose C5H10O4 -> 2-Deoxy-D-ribose 5-phosphate + ADP C10H12N5O10P2 + H+  (cytosol)

12. Deoxyribose-phosphate aldolase, EC 4.1.2.4
   2-Deoxy-D-ribose 5-phosphate <-> Acetaldehyde + Glyceraldehyde 3-phosphate  (cytosol)
   Genes: deoC

13. Aldehyde dehydrogenase (acetaldehyde, NAD), EC 1.2.1.3, 1.2.1.5
   Acetaldehyde + H2O + NAD+ <-> Acetate + 2 H+ + NADH  (cytosol)
   Genes: SGL_RS15360

14. Galactokinase, EC 2.7.1.6
   ATP C10H12N5O13P3 + D-Galactose -> ADP C10H12N5O10P2 + Alpha-D-Galactose 1-phosphate + H+  (cytosol)

15. Cytidine hydrolase, EC 3.2.2.3, 3.2.2.8
   Cytidine + H2O -> Cytosine + D-Ribose  (cytosol)

16. Ribokinase, EC 2.7.1.15
   ATP C10H12N5O13P3 + D-Ribose -> ADP C10H12N5O10P2 + H+ + Alpha-D-Ribose 5-phosphate  (cytosol)

17. Phosphopentomutase, EC 5.4.2.7, 5.4.2.2
   Alpha-D-Ribose 1-phosphate <-> Alpha-D-Ribose 5-phosphate  (cytosol)
   Genes: SGL_RS07655

18. Alcohol dehydrogenase (glycerol), EC 1.1.1.72, 1.1.1.21
   D-Glyceraldehyde + H+ + NADH <-> Glycerol + NAD+  (cytosol)
   Genes: SGL_RS04900

19. Glycerol kinase, EC 2.7.1.30
   ATP C10H12N5O13P3 + Glycerol -> ADP C10H12N5O10P2 + Glycerol 3-phosphate + H+  (cytosol)
   Genes: glpK

20. Glycerol dehydrogenase, EC 1.1.1.6
   Glycerol + NAD+ <-> Dihydroxyacetone + H+ + NADH  (cytosol)
   Genes: SGL_RS11025

21. Hydroxypyruvate reductase (NADH), EC 1.1.1.26, 1.1.1.29, 1.1.1.81
   H+ + Hydroxypyruvate + NADH -> (R)-Glycerate + NAD+  (cytosol)
   Genes: SGL_RS08600 or SGL_RS17385

22. Phosphofructokinase, EC 2.7.1.11, 2.7.1.144, 2.7.1.56
   ATP C10H12N5O13P3 + D-Tagatose 6-phosphate -> ADP C10H12N5O10P2 + H+ + D-Tagatose 1,6-biphosphate  (cytosol)
   Genes: SGL_RS03255

23. Lacaldehyde reductase (S-propane-1,2-diol forming), EC 1.1.1.77
   H+ + L-Lactaldehyde + NADH <-> (S)-Propane-1,2-diol + NAD+  (cytosol)
   Genes: SGL_RS15360

Genes: SGL_RS08600, SGL_RS11200, SGL_RS13640, pgm, SGL_RS06955, SGL_RS14110, SGL_RS17400, SGL_RS09775, galE, glpK, SGL_RS15360, SGL_RS06975, SGL_RS18055, SGL_RS04365, deoC, SGL_RS11025, SGL_RS04900, SGL_RS17385, SGL_RS03255, SGL_RS07655

Subsystem: Alternate Carbon Metabolism